H2-M2
Organism: Mus musculus

Receptors in cell-cell communication lists:
- Cd8a (T-cell surface glycoprotein CD8 alpha chain): listed by CellChatDB v2; MHC-I signalling; cell-cell contact; KEGG: mmu04514
- Cd8b1: listed by CellChatDB v2; MHC-I signalling; cell-cell contact; KEGG: mmu04514